Transport, Inner Membrane in Escherichia coli O26:H11 str. 11368 (part 1 of 3)
Subsystem of iECO26_1355, a genome-scale metabolic model of Escherichia coli O26:H11 str. 11368. It holds 329 reactions and 241 genes.

1. 2,3-diaminopropionate transport in via proton symport (23DAPPAt2pp)
   2,3-diaminopropionate [periplasm] + H+ [periplasm] => 2,3-diaminopropionate [cytosol] + H+ [cytosol]

2. 2-Acyl-sn-glycero-3-phosphatidate (n-C12:0) transporter via facilitated diffusion (periplasm) (2AGPA120tipp)
   2-dodecanoyl-sn-glycerol 3-phosphate [periplasm] => 2-dodecanoyl-sn-glycerol 3-phosphate [cytosol]
   Genes: ygeD [ECO26_3908]

3. 2-Acyl-sn-glycero-3-phosphatidate (n-C14:0) transporter via facilitated diffusion (periplasm) (2AGPA140tipp)
   2-tetradecanoyl-sn-glycerol 3-phosphate [periplasm] => 2-tetradecanoyl-sn-glycerol 3-phosphate [cytosol]
   Genes: ygeD [ECO26_3908]

4. 2-Acyl-sn-glycero-3-phosphatidate (n-C14:1) transporter via facilitated diffusion (periplasm) (2AGPA141tipp)
   2-tetradec-7-enoyl-sn-glycerol 3-phosphate [periplasm] => 2-tetradec-7-enoyl-sn-glycerol 3-phosphate [cytosol]
   Genes: ygeD [ECO26_3908]

5. 2-Acyl-sn-glycero-3-phosphatidate (n-C16:0) transporter via facilitated diffusion (periplasm) (2AGPA160tipp)
   2-hexadecanoyl-sn-glycerol 3-phosphate [periplasm] => 2-hexadecanoyl-sn-glycerol 3-phosphate [cytosol]
   Genes: ygeD [ECO26_3908]

6. 2-Acyl-sn-glycero-3-phosphatidate (n-C16:1) transporter via facilitated diffusion (periplasm) (2AGPA161tipp)
   2-hexadec-9-enoyl-sn-glycerol 3-phosphate [periplasm] => 2-hexadec-9-enoyl-sn-glycerol 3-phosphate [cytosol]
   Genes: ygeD [ECO26_3908]

7. 2-Acyl-sn-glycero-3-phosphatidate (n-C18:0) transporter via facilitated diffusion (periplasm) (2AGPA180tipp)
   2-octadecanoyl-sn-glycerol 3-phosphate [periplasm] => 2-octadecanoyl-sn-glycerol 3-phosphate [cytosol]
   Genes: ygeD [ECO26_3908]

8. 2-Acyl-sn-glycero-3-phosphatidate (n-C18:1) transporter via facilitated diffusion (periplasm) (2AGPA181tipp)
   2-octadec-11-enoyl-sn-glycerol 3-phosphate [periplasm] => 2-octadec-11-enoyl-sn-glycerol 3-phosphate [cytosol]
   Genes: ygeD [ECO26_3908]

9. 2-Acyl-sn-glycero-3-phosphoethanolamine (n-C12:0) transporter via facilitated diffusion (periplasm) (2AGPE120tipp)
   2-Acyl-sn-glycero-3-phosphoethanolamine (n-C12:0) [periplasm] => 2-Acyl-sn-glycero-3-phosphoethanolamine (n-C12:0) [cytosol]
   Genes: ygeD [ECO26_3908]

10. 2-Acyl-sn-glycero-3-phosphoethanolamine (n-C14:0) transporter via facilitated diffusion (periplasm) (2AGPE140tipp)
   2-Acyl-sn-glycero-3-phosphoethanolamine (n-C14:0) [periplasm] => 2-Acyl-sn-glycero-3-phosphoethanolamine (n-C14:0) [cytosol]
   Genes: ygeD [ECO26_3908]

11. 2-Acyl-sn-glycero-3-phosphoethanolamine (n-C14:1) transporter via facilitated diffusion (periplasm) (2AGPE141tipp)
   2-Acyl-sn-glycero-3-phosphoethanolamine (n-C14:1) [periplasm] => 2-Acyl-sn-glycero-3-phosphoethanolamine (n-C14:1) [cytosol]
   Genes: ygeD [ECO26_3908]

12. 2-Acyl-sn-glycero-3-phosphoethanolamine (n-C16:0) transporter via facilitated diffusion (periplasm) (2AGPE160tipp)
   2-Acyl-sn-glycero-3-phosphoethanolamine (n-C16:0) [periplasm] => 2-Acyl-sn-glycero-3-phosphoethanolamine (n-C16:0) [cytosol]
   Genes: ygeD [ECO26_3908]

13. 2-Acyl-sn-glycero-3-phosphoethanolamine (n-C16:1) transporter via facilitated diffusion (periplasm) (2AGPE161tipp)
   2-Acyl-sn-glycero-3-phosphoethanolamine (n-C16:1) [periplasm] => 2-Acyl-sn-glycero-3-phosphoethanolamine (n-C16:1) [cytosol]
   Genes: ygeD [ECO26_3908]

14. 2-Acyl-sn-glycero-3-phosphoethanolamine (n-C18:0) transporter via facilitated diffusion (periplasm) (2AGPE180tipp)
   2-Acyl-sn-glycero-3-phosphoethanolamine (n-C18:0) [periplasm] => 2-Acyl-sn-glycero-3-phosphoethanolamine (n-C18:0) [cytosol]
   Genes: ygeD [ECO26_3908]

15. 2-Acyl-sn-glycero-3-phosphoethanolamine (n-C18:1) transporter via facilitated diffusion (periplasm) (2AGPE181tipp)
   2-Acyl-sn-glycero-3-phosphoethanolamine (n-C18:1) [periplasm] => 2-Acyl-sn-glycero-3-phosphoethanolamine (n-C18:1) [cytosol]
   Genes: ygeD [ECO26_3908]

16. 2-Acyl-sn-glycero-3-phosphoglycerol (n-C12:0) transporter via facilitated diffusion (periplasm) (2AGPG120tipp)
   2-Acyl-sn-glycero-3-phosphoglycerol (n-C12:0) [periplasm] => 2-Acyl-sn-glycero-3-phosphoglycerol (n-C12:0) [cytosol]
   Genes: ygeD [ECO26_3908]

17. 2-Acyl-sn-glycero-3-phosphoglycerol (n-C14:0) transporter via facilitated diffusion (periplasm) (2AGPG140tipp)
   2-Acyl-sn-glycero-3-phosphoglycerol (n-C14:0) [periplasm] => 2-Acyl-sn-glycero-3-phosphoglycerol (n-C14:0) [cytosol]
   Genes: ygeD [ECO26_3908]

18. 2-Acyl-sn-glycero-3-phosphoglycerol (n-C14:1) transporter via facilitated diffusion (periplasm) (2AGPG141tipp)
   2-Acyl-sn-glycero-3-phosphoglycerol (n-C14:1) [periplasm] => 2-Acyl-sn-glycero-3-phosphoglycerol (n-C14:1) [cytosol]
   Genes: ygeD [ECO26_3908]

19. 2-Acyl-sn-glycero-3-phosphoglycerol (n-C16:0) transporter via facilitated diffusion (periplasm) (2AGPG160tipp)
   2-Acyl-sn-glycero-3-phosphoglycerol (n-C16:0) [periplasm] => 2-Acyl-sn-glycero-3-phosphoglycerol (n-C16:0) [cytosol]
   Genes: ygeD [ECO26_3908]

20. 2-Acyl-sn-glycero-3-phosphoglycerol (n-C16:1) transporter via facilitated diffusion (periplasm) (2AGPG161tipp)
   2-Acyl-sn-glycero-3-phosphoglycerol (n-C16:1) [periplasm] => 2-Acyl-sn-glycero-3-phosphoglycerol (n-C16:1) [cytosol]
   Genes: ygeD [ECO26_3908]

21. 2-Acyl-sn-glycero-3-phosphoglycerol (n-C18:0) transporter via facilitated diffusion (periplasm) (2AGPG180tipp)
   2-Acyl-sn-glycero-3-phosphoglycerol (n-C18:0) [periplasm] => 2-Acyl-sn-glycero-3-phosphoglycerol (n-C18:0) [cytosol]
   Genes: ygeD [ECO26_3908]

22. 2-Acyl-sn-glycero-3-phosphoglycerol (n-C18:1) transporter via facilitated diffusion (periplasm) (2AGPG181tipp)
   2-Acyl-sn-glycero-3-phosphoglycerol (n-C18:1) [periplasm] => 2-Acyl-sn-glycero-3-phosphoglycerol (n-C18:1) [cytosol]
   Genes: ygeD [ECO26_3908]

23. 1,2 diacylglycerol transport via flipping (periplasm to cytoplasm, n-C12:0) (12DGR120tipp)
   1,2-Diacyl-sn-glycerol (didodecanoyl, n-C12:0) [periplasm] => 1,2-Diacyl-sn-glycerol (didodecanoyl, n-C12:0) [cytosol]

24. 1,2 diacylglycerol transport via flipping (periplasm to cytoplasm, n-C14:0) (12DGR140tipp)
   1,2-Diacyl-sn-glycerol (ditetradecanoyl, n-C14:0) [periplasm] => 1,2-Diacyl-sn-glycerol (ditetradecanoyl, n-C14:0) [cytosol]

25. 1,2 diacylglycerol transport via flipping (periplasm to cytoplasm, n-C14:1) (12DGR141tipp)
   1,2-Diacyl-sn-glycerol (ditetradec-7-enoyl, n-C14:1) [periplasm] => 1,2-Diacyl-sn-glycerol (ditetradec-7-enoyl, n-C14:1) [cytosol]

26. 1,2 diacylglycerol transport via flipping (periplasm to cytoplasm, n-C16:0) (12DGR160tipp)
   1,2-Diacyl-sn-glycerol (dihexadecanoyl, n-C16:0) [periplasm] => 1,2-Diacyl-sn-glycerol (dihexadecanoyl, n-C16:0) [cytosol]

27. 1,2 diacylglycerol transport via flipping (periplasm to cytoplasm, n-C16:1) (12DGR161tipp)
   1,2-Diacyl-sn-glycerol (dihexadec-9-enoyl, n-C16:1) [periplasm] => 1,2-Diacyl-sn-glycerol (dihexadec-9-enoyl, n-C16:1) [cytosol]

28. 1,2 diacylglycerol transport via flipping (periplasm to cytoplasm, n-C18:0) (12DGR180tipp)
   1,2-Diacyl-sn-glycerol (dioctadecanoyl, n-C18:0) [periplasm] => 1,2-Diacyl-sn-glycerol (dioctadecanoyl, n-C18:0) [cytosol]

29. 1,2 diacylglycerol transport via flipping (periplasm to cytoplasm, n-C18:1) (12DGR181tipp)
   1,2-Diacyl-sn-glycerol (dioctadec-11-enoyl, n-C18:1) [periplasm] => 1,2-Diacyl-sn-glycerol (dioctadec-11-enoyl, n-C18:1) [cytosol]

30. (R)-Propane-1,2-diol facilitated transport (periplasm) (12PPDRtpp)
   (R)-Propane-1,2-diol [periplasm] <=> (R)-Propane-1,2-diol [cytosol]

31. (S)-Propane-1,2-diol facilitated transport (periplasm) (12PPDStpp)
   (S)-Propane-1,2-diol [periplasm] <=> (S)-Propane-1,2-diol [cytosol]

32. 1,4-alpha-D-glucan transport via ABC system (periplasm) (14GLUCANabcpp)
   1,4-alpha-D-glucan [periplasm] + ATP [cytosol] + H2O [cytosol] => 1,4-alpha-D-glucan [cytosol] + ADP [cytosol] + H+ [cytosol] + Phosphate [cytosol]
   Genes: malE [ECO26_5149] and malF and malG and malK [ECO26_5150]

33. 3-hydroxypropionate transport via proton symport (periplasm) (3HPPtpp)
   3-Hydroxypropanoate [cytosol] + H+ [cytosol] => 3-Hydroxypropanoate [periplasm] + H+ [periplasm]

34. Acetaldehyde reversible transport (periplasm) (ACALDtpp)
   Acetaldehyde [periplasm] <=> Acetaldehyde [cytosol]
   Genes: none (spontaneous)

35. N-Acetyl-D-glucosamine transport via PEP:Pyr PTS  (periplasm) (ACGAptspp)
   N-Acetyl-D-glucosamine [periplasm] + Phosphoenolpyruvate [cytosol] => N-Acetyl-D-glucosamine 6-phosphate [cytosol] + Pyruvate [cytosol]
   Genes: (crr [ECO26_3470] and ptsG [ECO26_1434] and ptsH [ECO26_3468] and ptsI [ECO26_3469]) or (nagE [ECO26_0743] and ptsH [ECO26_3468] and ptsI [ECO26_3469])

36. Pyruvate reversible transport via proton symport (periplasm) (PYRt2rpp)
   H+ [periplasm] + Pyruvate [periplasm] <=> H+ [cytosol] + Pyruvate [cytosol]

37. 5-Methylthio-D-ribose transport via proton symport (periplasm) (5MTRtpp)
   5-Methylthio-D-ribose [cytosol] + H+ [cytosol] => 5-Methylthio-D-ribose [periplasm] + H+ [periplasm]

38. N-acetyl-D-mannosamine transport via PTS  (periplasm) (ACMANAptspp)
   N-Acetyl-D-mannosamine [periplasm] + Phosphoenolpyruvate [cytosol] => N-Acetyl-D-mannosamine 6-phosphate [cytosol] + Pyruvate [cytosol]
   Genes: manX [ECO26_2587] and manY [ECO26_2588] and manZ [ECO26_2589] and ptsH [ECO26_3468] and ptsI [ECO26_3469]

39. N-acetylmuramate transport via PEP:Pyr PTS (periplasm) (ACMUMptspp)
   N-Acetylmuramate [periplasm] + Phosphoenolpyruvate [cytosol] => N-acetylmuramate 6-phosphate [cytosol] + Pyruvate [cytosol]
   Genes: crr [ECO26_3470] and murP [ECO26_3481] and ptsH [ECO26_3468] and ptsI [ECO26_3469]

40. N-acetylneuraminate proton symport (periplasm) (ACNAMt2pp)
   N-Acetylneuraminate [periplasm] + H+ [periplasm] => N-Acetylneuraminate [cytosol] + H+ [cytosol]
   Genes: nanT [ECO26_4323]

41. O-Acetyl-L-serine export via facilitated transport (ACSERtpp)
   O-Acetyl-L-serine [cytosol] => O-Acetyl-L-serine [periplasm]
   Genes: yfiK [ECO26_3625] or eamA [ECO26_2141]

42. 2-oxoglutarate reversible transport via symport (periplasm) (AKGt2rpp)
   2-Oxoglutarate [periplasm] + H+ [periplasm] <=> 2-Oxoglutarate [cytosol] + H+ [cytosol]
   Genes: kgtP [ECO26_3634]

43. Acetate reversible transport via proton symport (periplasm) (ACt2rpp)
   Acetate [periplasm] + H+ [periplasm] <=> Acetate [cytosol] + H+ [cytosol]

44. Na+/Acetate symport (periplasm) (ACt4pp)
   Acetate [periplasm] + Sodium [periplasm] => Acetate [cytosol] + Sodium [cytosol]
   Genes: actP [ECO26_5185]

45. D-alanyl-D-alanine (DalaDala) transport via ABC system (periplasm) (ALAALAabcpp)
   D-Alanyl-D-alanine [periplasm] + ATP [cytosol] + H2O [cytosol] => ADP [cytosol] + D-Alanyl-D-alanine [cytosol] + H+ [cytosol] + Phosphate [cytosol]
   Genes: (ddpA [ECO26_2085] and ddpB [ECO26_2084] and ddpC [ECO26_2083] and ddpD [ECO26_2082] and ddpF) or (dppA [ECO26_4638] and dppB [ECO26_4637] and dppC [ECO26_4636] and dppD [ECO26_4635] and dppF [ECO26_4634])

46. Adenine transport via proton symport (reversible) (periplasm) (ADEt2rpp)
   Adenine [periplasm] + H+ [periplasm] <=> Adenine [cytosol] + H+ [cytosol]
   Genes: yicE [ECO26_4945] or yieG [ECO26_4868]

47. L-alanine transport via ABC system (periplasm) (ALAabcpp)
   L-Alanine [periplasm] + ATP [cytosol] + H2O [cytosol] => ADP [cytosol] + L-Alanine [cytosol] + H+ [cytosol] + Phosphate [cytosol]
   Genes: livF [ECO26_4541] and livG [ECO26_4542] and livH [ECO26_4544] and livJ [ECO26_4547] and livM [ECO26_4543]

48. L-alanine transport in via proton symport (periplasm) (ALAt2pp_copy2)
   L-Alanine [periplasm] + H+ [periplasm] <=> L-Alanine [cytosol] + H+ [cytosol]

49. L-alanine transport in via proton symport (periplasm) (ALAt2pp_copy1)
   L-Alanine [periplasm] + H+ [periplasm] => L-Alanine [cytosol] + H+ [cytosol]
   Genes: cycA [ECO26_5376]

50. Adenosine transport in via proton symport (periplasm) (ADNt2pp_copy1)
   Adenosine [periplasm] + H+ [periplasm] => Adenosine [cytosol] + H+ [cytosol]
   Genes: nupG [ECO26_4066] or nupC [ECO26_3452]

51. Adenosine transport in via proton symport (periplasm) (ADNt2pp_copy2)
   Adenosine [periplasm] + H+ [periplasm] <=> Adenosine [cytosol] + H+ [cytosol]
   Genes: xapB [ECO26_3458]

52. L-alanine transport in via sodium symport (periplasm) (ALAt4pp)
   L-Alanine [periplasm] + Sodium [periplasm] => L-Alanine [cytosol] + Sodium [cytosol]
   Genes: yaaJ [ECO26_0007]

53. Adenosylcobalamin transport via ABC system (periplasm) (ADOCBLabcpp)
   Adenosylcobalamin [periplasm] + ATP [cytosol] + H2O [cytosol] => Adenosylcobalamin [cytosol] + ADP [cytosol] + H+ [cytosol] + Phosphate [cytosol]
   Genes: btuC [ECO26_2440] and btuD [ECO26_2438] and btuF [ECO26_0161]

54. Allantoin transport in via proton symport (periplasm) (ALLTNt2rpp)
   Allantoin [periplasm] + H+ [periplasm] <=> Allantoin [cytosol] + H+ [cytosol]
   Genes: ybbW [ECO26_0543]

55. L-ascorbate transport via PEP:Pyr PTS (periplasm) (ASCBptspp)
   L-Ascorbate [periplasm] + Phosphoenolpyruvate [cytosol] => L-ascorbate-6-phosphate [cytosol] + Pyruvate [cytosol]
   Genes: ptsH [ECO26_3468] and ptsI [ECO26_3469] and ulaC and ulaB [ECO26_5360] and ulaA [ECO26_5359]

56. L-asparagine transport via ABC system (periplasm) (ASNabcpp)
   L-Asparagine [periplasm] + ATP [cytosol] + H2O [cytosol] => ADP [cytosol] + L-Asparagine [cytosol] + H+ [cytosol] + Phosphate [cytosol]

57. L-asparagine reversible transport via proton symport (periplasm) (ASNt2rpp)
   L-Asparagine [periplasm] + H+ [periplasm] <=> L-Asparagine [cytosol] + H+ [cytosol]
   Genes: ansP [ECO26_2054]

58. Arsenite efflux via ATP hydrolysis (periplasm) (ASO3t8pp), EC 3.6.3.16
   Arsenite [cytosol] + ATP [cytosol] + H2O [cytosol] => ADP [cytosol] + Arsenite [periplasm] + H+ [cytosol] + Phosphate [cytosol]
   Genes: arsB [ECO26_4590]

59. L-aspartate transport via ABC system (periplasm) (ASPabcpp), EC 3.6.3.21
   L-Aspartate [periplasm] + ATP [cytosol] + H2O [cytosol] => ADP [cytosol] + L-Aspartate [cytosol] + H+ [cytosol] + Phosphate [cytosol]
   Genes: gltI [ECO26_0730] and gltJ [ECO26_0729] and gltK [ECO26_0728] and gltL [ECO26_0727]

60. L-aspartate transport in via proton symport (periplasm) (ASPt2pp_copy2)
   L-Aspartate [periplasm] + H+ [periplasm] <=> L-Aspartate [cytosol] + H+ [cytosol]

61. Aspartate transport via proton symport (2 H) (periplasm) (ASPt2_2pp)
   L-Aspartate [periplasm] + 2 H+ [periplasm] => L-Aspartate [cytosol] + 2 H+ [cytosol]
   Genes: dctA [ECO26_4618]

62. L-asparate transport via proton symport (3 H) (periplasm) (ASPt2_3pp)
   L-Aspartate [periplasm] + 3 H+ [periplasm] => L-Aspartate [cytosol] + 3 H+ [cytosol]
   Genes: dcuA [ECO26_5304] or dcuB [ECO26_5235]

63. L-aspartate transport in via proton symport (periplasm) (ASPt2pp_copy1)
   L-Aspartate [periplasm] + H+ [periplasm] => L-Aspartate [cytosol] + H+ [cytosol]
   Genes: gltP [ECO26_5195]

64. Aerobactin transport via ABC system (periplasm) (ARBTNabcpp)
   Aerobactin [periplasm] + ATP [cytosol] + H2O [cytosol] => ADP [cytosol] + Aerobactin [cytosol] + H+ [cytosol] + Phosphate [cytosol]
   Genes: fhuB [ECO26_0156] and fhuC [ECO26_0154] and fhuD [ECO26_0155]

65. Beta-alanine transport in via proton symport (periplasm) (BALAt2pp)
   Beta-Alanine [periplasm] + H+ [periplasm] => Beta-Alanine [cytosol] + H+ [cytosol]
   Genes: cycA [ECO26_5376]

66. Arbutin transport via PEP:Pyr PTS (periplasm) (ARBTptspp)
   Arbutin [periplasm] + Phosphoenolpyruvate [cytosol] => Arbutin 6-phosphate [cytosol] + Pyruvate [cytosol]
   Genes: (bglF [ECO26_4860] and ptsH [ECO26_3468] and ptsI [ECO26_3469]) or (ascF [ECO26_3778] and ptsH [ECO26_3468] and ptsI [ECO26_3469])

67. Choline transport via ABC system (periplasm) (CHLabcpp)
   ATP [cytosol] + Choline [periplasm] + H2O [cytosol] => ADP [cytosol] + Choline [cytosol] + H+ [cytosol] + Phosphate [cytosol]
   Genes: yehW [ECO26_3041] and yehX [ECO26_3042] and yehY [ECO26_3043] and yehZ [ECO26_3044]

68. Choline transport via proton symport (periplasm) (CHLt2pp)
   Choline [periplasm] + H+ [periplasm] => Choline [cytosol] + H+ [cytosol]
   Genes: betT [ECO26_0348] or yeaV [ECO26_2570]

69. Biotin transport via proton symport (periplasm) (BTNt2ipp)
   Biotin [periplasm] + H+ [periplasm] => Biotin [cytosol] + H+ [cytosol]

70. Chitobiose transport via PEP:Pyr PTS (periplasm) (CHTBSptspp)
   N,N'-diacetylchitobiose [periplasm] + Phosphoenolpyruvate [cytosol] => Diacetylchitobiose-6-phosphate [cytosol] + Pyruvate [cytosol]
   Genes: ptsI [ECO26_3469]

71. Butanesulfonate transport via ABC system (periplasm) (BUTSO3abcpp)
   ATP [cytosol] + Butanesulfonate [periplasm] + H2O [cytosol] => ADP [cytosol] + Butanesulfonate [cytosol] + H+ [cytosol] + Phosphate [cytosol]
   Genes: (ssuA [ECO26_1063] and ssuB [ECO26_1060] and ssuC [ECO26_1061]) or (tauA [ECO26_0398] and tauB [ECO26_0399] and tauC [ECO26_0400])

72. Cobinamide transport via ABC system (uptake, periplasm) (CBIuabcpp), EC 3.6.3.33
   ATP [cytosol] + Cobinamide [periplasm] + H2O [cytosol] => ADP [cytosol] + Cobinamide [cytosol] + H+ [cytosol] + Phosphate [cytosol]
   Genes: btuC [ECO26_2440] and btuD [ECO26_2438] and btuF [ECO26_0161]

73. Cob(1)alamin transport via ABC system (periplasm) (CBL1abcpp), EC 3.6.3.33
   ATP [cytosol] + Cob(I)alamin [periplasm] + H2O [cytosol] => ADP [cytosol] + Cob(I)alamin [cytosol] + H+ [cytosol] + Phosphate [cytosol]
   Genes: btuC [ECO26_2440] and btuD [ECO26_2438] and btuF [ECO26_0161]

74. CO2 transporter via diffusion (periplasm) (CO2tpp)
   CO2 [periplasm] <=> CO2 [cytosol]
   Genes: none (spontaneous)

75. Coprogen transport via ABC system (periplasm) (CPGNabcpp)
   ATP [cytosol] + Coprogen [periplasm] + H2O [cytosol] => ADP [cytosol] + Coprogen [cytosol] + H+ [cytosol] + Phosphate [cytosol]
   Genes: fhuB [ECO26_0156] and fhuC [ECO26_0154] and fhuD [ECO26_0155]

76. L-Cysteinylglycine (Cys-Gly) transport via ABC system (periplasm) (CGLYabcpp)
   ATP [cytosol] + Cys Gly [periplasm] + H2O [cytosol] => ADP [cytosol] + Cys Gly [cytosol] + H+ [cytosol] + Phosphate [cytosol]
   Genes: dppA [ECO26_4638] and dppB [ECO26_4637] and dppC [ECO26_4636] and dppD [ECO26_4635] and dppF [ECO26_4634]

77. Guanine transport via diffusion (periplasm) (GUAtpp)
   Guanine [periplasm] <=> Guanine [cytosol]

78. Deoxyguanosine transport in via proton symport (periplasm) (DGSNt2pp)
   Deoxyguanosine [periplasm] + H+ [periplasm] => Deoxyguanosine [cytosol] + H+ [cytosol]
   Genes: nupG [ECO26_4066]

79. Cytidine transport in via proton symport (periplasm) (CYTDt2pp_copy1)
   Cytidine [periplasm] + H+ [periplasm] => Cytidine [cytosol] + H+ [cytosol]
   Genes: nupC [ECO26_3452] or nupG [ECO26_4066]

80. Cytidine transport in via proton symport (periplasm) (CYTDt2pp_copy2)
   Cytidine [periplasm] + H+ [periplasm] <=> Cytidine [cytosol] + H+ [cytosol]
   Genes: xapB [ECO26_3458]

81. Dihydroxyacetone transport via facilitated diffusion (periplasm) (DHAtpp)
   Dihydroxyacetone [periplasm] <=> Dihydroxyacetone [cytosol]

82. D-lactate transport via proton symport (periplasm) (D_LACt2pp)
   H+ [periplasm] + D-Lactate [periplasm] <=> H+ [cytosol] + D-Lactate [cytosol]
   Genes: lldP [ECO26_4994]

83. Deoxyadenosine transport in via proton symport (periplasm) (DADNt2pp)
   Deoxyadenosine [periplasm] + H+ [periplasm] => Deoxyadenosine [cytosol] + H+ [cytosol]
   Genes: nupG [ECO26_4066] or nupC [ECO26_3452]

84. D-alanine transport in via proton symport (periplasm) (DALAt2pp)
   D-Alanine [periplasm] + H+ [periplasm] => D-Alanine [cytosol] + H+ [cytosol]
   Genes: cycA [ECO26_5376]

85. M-diaminopimelic acid ABC transport (periplasm) (DAPabcpp)
   Meso-2,6-Diaminoheptanedioate [periplasm] + ATP [cytosol] + H2O [cytosol] => Meso-2,6-Diaminoheptanedioate [cytosol] + ADP [cytosol] + H+ [cytosol] + Phosphate [cytosol]

86. Deoxyinosine transport in via proton symport (periplasm) (DINSt2pp)
   Deoxyinosine [periplasm] + H+ [periplasm] => Deoxyinosine [cytosol] + H+ [cytosol]
   Genes: nupG [ECO26_4066]

87. Deoxycytidine transport in via proton symport (periplasm) (DCYTt2pp)
   Deoxycytidine [periplasm] + H+ [periplasm] => Deoxycytidine [cytosol] + H+ [cytosol]
   Genes: nupC [ECO26_3452] or nupG [ECO26_4066]

88. 2-dehydro-3-deoxy-D-gluconate transport via proton symport, reversible (periplasm) (DDGLCNt2rpp)
   2-Dehydro-3-deoxy-D-gluconate [periplasm] + H+ [periplasm] <=> 2-Dehydro-3-deoxy-D-gluconate [cytosol] + H+ [cytosol]
   Genes: kdgT [ECO26_4675]

89. Dimethyl sulfoxide transport via diffusion (periplasm) (DMSOtpp)
   Dimethyl sulfoxide [periplasm] <=> Dimethyl sulfoxide [cytosol]
   Genes: none (spontaneous)

90. L-carnitine transport via ABC system (periplasm) (CRNabcpp)
   ATP [cytosol] + L-Carnitine [periplasm] + H2O [cytosol] => ADP [cytosol] + L-Carnitine [cytosol] + H+ [cytosol] + Phosphate [cytosol]
   Genes: proV [ECO26_3746] and proW [ECO26_3747] and proX [ECO26_3748]

91. L-carnitine outward transport (H+ antiport) (CRNt2rpp)
   L-Carnitine [periplasm] + H+ [periplasm] <=> L-Carnitine [cytosol] + H+ [cytosol]
   Genes: proP [ECO26_5223]

92. D-serine transport in via proton symport (periplasm) (DSERt2pp)
   H+ [periplasm] + D-Serine [periplasm] => H+ [cytosol] + D-Serine [cytosol]
   Genes: cycA [ECO26_5376]

93. Carnitine/butyrobetaine antiporter (periplasm) (CRNt7pp)
   L-Carnitine [periplasm] + Gamma-butyrobetaine [cytosol] => L-Carnitine [cytosol] + Gamma-butyrobetaine [periplasm]
   Genes: caiT [ECO26_0041]

94. Deoxyuridine transport in via proton symport (periplasm) (DURIt2pp)
   Deoxyuridine [periplasm] + H+ [periplasm] => Deoxyuridine [cytosol] + H+ [cytosol]
   Genes: nupG [ECO26_4066] or nupC [ECO26_3452]

95. Ethanolamine transport in via proton symport (ETHAt2pp)
   Ethanolamine [periplasm] + H+ [periplasm] => Ethanolamine [cytosol] + H+ [cytosol]

96. Ethanesulfonate transport via ABC system (periplasm) (ETHSO3abcpp)
   ATP [cytosol] + Ethanesulfonate [periplasm] + H2O [cytosol] => ADP [cytosol] + Ethanesulfonate [cytosol] + H+ [cytosol] + Phosphate [cytosol]
   Genes: ssuA [ECO26_1063] and ssuB [ECO26_1060] and ssuC [ECO26_1061]

97. Ethanol reversible transport via diffusion (periplasm) (ETOHtrpp)
   Ethanol [periplasm] <=> Ethanol [cytosol]
   Genes: none (spontaneous)

98. Fructose-6-phosphate transport via phosphate antiport (periplasm) (F6Pt6_2pp)
   D-Fructose 6-phosphate [periplasm] + 2 Phosphate [cytosol] => D-Fructose 6-phosphate [cytosol] + 2 Phosphate [periplasm]
   Genes: uhpT [ECO26_4917]

99. Cytosine transport in via proton symport (periplasm) (CSNt2pp)
   Cytosine [periplasm] + H+ [periplasm] => Cytosine [cytosol] + H+ [cytosol]
   Genes: codB [ECO26_0373]

100. Crotonobetaine transport via ABC system (periplasm) (CTBTabcpp)
   ATP [cytosol] + Crotonobetaine [periplasm] + H2O [cytosol] => ADP [cytosol] + Crotonobetaine [cytosol] + H+ [cytosol] + Phosphate [cytosol]
   Genes: proV [ECO26_3746] and proW [ECO26_3747] and proX [ECO26_3748]

101. Cronobetaine outward transport (H+ antiport) (CTBTt2rpp)
   Crotonobetaine [periplasm] + H+ [periplasm] <=> Crotonobetaine [cytosol] + H+ [cytosol]
   Genes: proP [ECO26_5223]

102. Formaldehyde transport via diffusion (periplasm) (FALDtpp)
   Formaldehyde [periplasm] <=> Formaldehyde [cytosol]
   Genes: none (spontaneous)

103. Enterochelin transport (secretion) (FEENTERtpp)
   Enterochelin [cytosol] + H+ [periplasm] => Enterochelin [periplasm] + H+ [cytosol]
   Genes: entS [ECO26_0666]

104. Fructoselysine transport via proton symport (periplasm) (FRULYSt2pp)
   Fructoselysine [periplasm] + H+ [periplasm] => Fructoselysine [cytosol] + H+ [cytosol]
   Genes: frlA [ECO26_4459]

105. Fructose transport via PEP:Pyr PTS (f6p generating) (periplasm) (FRUpts2pp)
   D-Fructose [periplasm] + Phosphoenolpyruvate [cytosol] => D-Fructose 6-phosphate [cytosol] + Pyruvate [cytosol]
   Genes: manX [ECO26_2587] and manY [ECO26_2588] and manZ [ECO26_2589] and ptsH [ECO26_3468] and ptsI [ECO26_3469]

106. D-fructose transport via PEP:Pyr PTS (periplasm) (FRUptspp)
   D-Fructose [periplasm] + Phosphoenolpyruvate [cytosol] => D-Fructose 1-phosphate [cytosol] + Pyruvate [cytosol]
   Genes: fruA [ECO26_3079] and fruB [ECO26_3081] and ptsH [ECO26_3468] and ptsI [ECO26_3469]

107. L-fucose transport via proton symport (periplasm) (FUCtpp)
   L-Fucose [periplasm] + H+ [periplasm] <=> L-Fucose [cytosol] + H+ [cytosol]
   Genes: fucP [ECO26_3871]

108. Fumarate transport via proton symport (2 H) (periplasm) (FUMt2_2pp)
   Fumarate [periplasm] + 2 H+ [periplasm] => Fumarate [cytosol] + 2 H+ [cytosol]
   Genes: dctA [ECO26_4618]

109. Fumarate transport via proton symport (3 H) (periplasm) (FUMt2_3pp)
   Fumarate [periplasm] + 3 H+ [periplasm] => Fumarate [cytosol] + 3 H+ [cytosol]
   Genes: dcuA [ECO26_5304] or dcuB [ECO26_5235] or dcuC [ECO26_0696]

110. Galactitol transport via PEP:Pyr PTS (periplasm) (GALTptspp)
   Galactitol [periplasm] + Phosphoenolpyruvate [cytosol] => Galactitol 1-phosphate [cytosol] + Pyruvate [cytosol]
   Genes: gatA [ECO26_3003] and gatB [ECO26_3002] and gatC [ECO26_3001] and ptsH [ECO26_3468] and ptsI [ECO26_3469]

111. D-galacturonate transport via proton symport, reversible (periplasm) (GALURt2rpp)
   D-Galacturonate [periplasm] + H+ [periplasm] <=> D-Galacturonate [cytosol] + H+ [cytosol]
   Genes: exuT [ECO26_4196]

112. D-galactose transport via ABC system (periplasm) (GALabcpp), EC 3.6.3.17
   ATP [cytosol] + D-Galactose [periplasm] + H2O [cytosol] => ADP [cytosol] + D-Galactose [cytosol] + H+ [cytosol] + Phosphate [cytosol]
   Genes: (mglA [ECO26_3061] and mglB [ECO26_3062] and mglC [ECO26_3060]) or (yjfF [ECO26_5398] and ytfQ [ECO26_5395] and ytfR [ECO26_5396] and ytfT [ECO26_5397])

113. D-galactose transport in via proton symport (periplasm) (GALt2pp)
   D-Galactose [periplasm] + H+ [periplasm] => D-Galactose [cytosol] + H+ [cytosol]
   Genes: galP [ECO26_4042]

114. D-Glucosamine 6-phosphate transport via phosphate antiport (periplasm) (GAM6Pt6_2pp)
   D-Glucosamine 6-phosphate [periplasm] + 2 Phosphate [cytosol] => D-Glucosamine 6-phosphate [cytosol] + 2 Phosphate [periplasm]
   Genes: uhpT [ECO26_4917]